Effects of Suc on the mRNA accumulation for genes coding for flavonoid and anthocyanin biosynthetic enzymes in Arabidopsis seedlings
Sucrose-Specific Induction of the Anthocyanin Biosynthetic Pathway in Arabidopsis. Cinzia Solfanelli, et al. Plant Physiol. 2006 Feb;140(2):637-646. PMC1361330, F2

Effects of Suc on the mRNA accumulation for genes coding for flavonoid and anthocyanin biosynthetic enzymes in Arabidopsis seedlings. Arabidopsis seeds were germinated for 3 d and subsequently treated without (C) or with (S) 90 mm Suc for 6 h. Genes coding for enzymes involved in the flavonoid and anthocyanin pathways were identified by searching the Arabidopsis annotation in The Arabidopsis Information Resource (http://www.arabidopsis.org/). Microarray data (averaged transcript level from two biological replicates) were visualized using Heatmapper Plus software (http://bbc.botany.utoronto.ca/ntools/cgi-bin/ntools_heatmapper_plus.cgi). The output of the software is shown, with the genes involved in each metabolic step represented by their respective AGI codes. A black square (and black shades) indicates a gene whose transcript level is low. A yellow square (and yellow shades) indicates a gene whose transcript level is relatively high within the group of genes putatively coding for the same function. AGI codes marked with a red triangle indicate the genes chosen for further studies. Arabidopsis mutants have been isolated on the basis of modified seed pigmentation and are therefore known as tt (for transparent testa) mutants (, ), and TT loci identified have been characterized. When available, the TT gene codes are reported in the figure.
